C1b-C2b:*-*:C1b+C1y-C2b+C8y; C1b-C2b:*-*:C1b+C6a-C2b+C6a; C1y-C8y:*-*:C1b+C5x+N1x-C2b+C8x+N5x; C5x-C8x:O5x-*:C1y+N2x-C8y+N4x
KEGG reaction class RC00804 (atom-type changes at the reaction centre, the different atoms and the matched atoms)

## Substrate-product pairs
* Urocanate / 4-Imidazolone-5-propanoate

## Reactions
* 4-Imidazolone-5-propanoate <=> Urocanate + H2O (R02914)

## Pathways
* Histidine metabolism (rn00340)
* Metabolic pathways (rn01100)

## Orthologs
* urocanate hydratase [EC:4.2.1.49] (K01712)
